SLC5A10 (Homo sapiens): relations recorded in HumanCyc
The pairs below are inferred automatically from reactions and complexes. Any citations are for those, not for the pair itself.

SLC5A10 catalyses a step that follows the step catalysed by ATP1A1 [PMID 1372904, 1415574, 2430951, 2477373, 2559024, 2838329 and 20 more]; ATP1A2 [PMID 1372904, 1415574, 2430951, 2477373, 2559024, 2838329 and 20 more]; ATP1A3 [PMID 1372904, 1415574, 2430951, 2477373, 2559024, 2838329 and 20 more]; ATP1A4 [PMID 1372904, 1415574, 2430951, 2477373, 2559024, 2838329 and 20 more]; ATP1B1 [PMID 1372904, 1415574, 2430951, 2477373, 2559024, 2838329 and 20 more]; ATP1B2 [PMID 1372904, 1415574, 2430951, 2477373, 2559024, 2838329 and 20 more]; ATP1B3 [PMID 1372904, 1415574, 2430951, 2477373, 2559024, 2838329 and 20 more]; FXYD2 [PMID 2430951, 2477373, 2559024, 2838329, 8798450, 8918259 and 8 more]; NKAIN1; NKAIN2; NKAIN3; NKAIN4; SLC24A2 [PMID 1372904, 1415574, 7537337, 7789985, 8282810, 9478004 and 9 more]; SLC24A3 [PMID 1372904, 1415574, 7537337, 7789985, 8282810, 9478004 and 9 more]; SLC24A4; SLC24A5; SLC8A1; SLC8A2 [PMID 1372904, 1415574, 2484986, 7537337, 7789985, 8282810 and 5 more].
SLC5A10 catalyses a step that precedes the step catalysed by ATP1A1 [PMID 1372904, 1415574, 2430951, 2477373, 2559024, 2838329 and 20 more]; ATP1A2 [PMID 1372904, 1415574, 2430951, 2477373, 2559024, 2838329 and 20 more]; ATP1A3 [PMID 1372904, 1415574, 2430951, 2477373, 2559024, 2838329 and 20 more]; ATP1A4 [PMID 1372904, 1415574, 2430951, 2477373, 2559024, 2838329 and 20 more]; ATP1B1 [PMID 1372904, 1415574, 2430951, 2477373, 2559024, 2838329 and 20 more]; ATP1B2 [PMID 1372904, 1415574, 2430951, 2477373, 2559024, 2838329 and 20 more]; ATP1B3 [PMID 1372904, 1415574, 2430951, 2477373, 2559024, 2838329 and 20 more]; FXYD2 [PMID 2430951, 2477373, 2559024, 2838329, 8798450, 8918259 and 8 more]; NKAIN1; NKAIN2; NKAIN3; NKAIN4; SLC24A2 [PMID 1372904, 1415574, 7537337, 7789985, 8282810, 9478004 and 9 more]; SLC24A3 [PMID 1372904, 1415574, 7537337, 7789985, 8282810, 9478004 and 9 more]; SLC24A4; SLC24A5 [PMID 18166528, 22212718, 23010199, 23364476]; SLC8A1; SLC8A2 [PMID 1372904, 1415574, 2484986, 7537337, 7789985, 8282810 and 5 more].
SLC5A10 controls transport of the chemical D-glucose; sodium(1+) [PMID 22212718].